RFX2: innate immunity interactions
Curated in InnateDB. Organism: Homo sapiens.

RFX2 interacts with CREB1 (physical association; RFX2 dna). chromatin immunoprecipitation array, lymphocyte, chronic myeloid leukemia cell line, PMID 18160048
RFX2 interacts with LYL1 (physical association; RFX2 dna). chromatin immunoprecipitation array, lymphocyte, chronic myeloid leukemia cell line, PMID 18160048